amezinium
organism not stated, Comparative Toxicogenomics Database, MeSH C027784

Effects on cell and tissue processes:
- amezinium promotes the reaction [Norepinephrine results in increased regulation of blood pressure], in Blood Vessels (PMID 7197970)
- [Desipramine results in decreased uptake of amezinium] inhibits the reaction [amezinium results in increased regulation of blood pressure], in Blood Vessels (PMID 7197970)
- Nialamide promotes the reaction [amezinium results in increased regulation of blood pressure], in Blood Vessels (PMID 7197970)
- [Reserpine results in decreased abundance of Norepinephrine] inhibits the reaction [amezinium results in increased regulation of blood pressure], in Blood Vessels (PMID 7197970)
- [Reserpine results in decreased abundance of Norepinephrine] inhibits the reaction [amezinium results in increased regulation of heart rate], in Heart (PMID 7197970)
